A KEGG ortholog group

Name of this ortholog: type IV secretion system T-DNA border endonuclease VirD2
KEGG ortholog K18434
Symbol: virD2
